Pathway figure: Tumor cell-derived PDGF-B induced pericyte differentiation
Paper: Tumor Angiogenesis: Pericytes and Maturation Are Not to Be Ignored. Elham Fakhrejahani, et al. J Oncol. 2012;2012:261750. PMC3191787, F3
Candidate Homo sapiens genes, from OCR of the figure and alias matching: VEGFB, PGF, VEGFC, VEGFD, KDR, VEGFA, PDGFRB, PDGFB

Caption: Tumor cell-derived PDGF-B induced pericyte differentiation. Incorporation of pericytes into newly formed vessels is one of the key steps to terminate angiogenesis. Studies in animal models have shown that PDGF-B is responsible for (1) differentiation of pericytes from mesenchymal stem cells through the PDGF-B-NRP-1 signaling pathway (2) increased recruitment and attachment of newly differentiated pericytes into newly formed tumor vessels. In addition, Flk1+ cells differentiate into endothelial cells or pericytes upon stimulation by VEGF or PDGF-B [].
